Source: MetaCyc pathway diagram

Processes:
1. sulfoacetaldehyde + NAD+ + H2O => NADH + 2 H+ + sulfoacetate
   catalysed by: SafD

This is the pathway sulfoacetaldehyde degradation II

Identifier: PWY-5982
